protocatechuate 4,5-dioxygenase
EC 1.13.11.8
Class: Oxidoreductases > Acting on single donors with incorporation of molecular oxygen (oxygenases) > With incorporation of two atoms of oxygen
Systematic name: 3,4-dihydroxybenzoate:oxygen 4,5-oxidoreductase (ring-opening)
Also called: protocatechuate 4,5-oxygenase; protocatechuic 4,5-dioxygenase; protocatechuic 4,5-oxygenase; protocatechuate:oxygen 4,5-oxidoreductase (decyclizing); protocatechuate:oxygen 4,5-oxidoreductase (ring-opening)

Reaction:
3,4-dihydroxybenzoate + O2 = 4-carboxy-2-hydroxymuconate semialdehyde

Reactions in KEGG:
Gallate + Oxygen <=> (1E,3E)-4-Hydroxybuta-1,3-diene-1,2,4-tricarboxylate (R03550)
Gallate + Oxygen <=> (1E)-4-Oxobut-1-ene-1,2,4-tricarboxylate (R09565)
3-O-Methylgallate + Oxygen <=> 2-Pyrone-4,6-dicarboxylate + Methanol (R04280)
3-O-Methylgallate + Oxygen <=> 4-Carboxy-2-hydroxy-6-methoxy-6-oxohexa-2,4-dienoate (R09272)
3,4-Dihydroxybenzoate + Oxygen <=> 4-Carboxy-2-hydroxymuconate semialdehyde (R01632)

Substrates:
3,4-dihydroxybenzoate; O2

Products:
4-carboxy-2-hydroxymuconate semialdehyde

Pathways:
Benzoate degradation (map00362)
Polycyclic aromatic hydrocarbon degradation (map00624)
Aminobenzoate degradation (map00627)
Metabolic pathways (map01100)
Microbial metabolism in diverse environments (map01120)

Comment:
Requires Fe2+.

Orthologs:
protocatechuate 4,5-dioxygenase, beta chain (ligB, K04101)
protocatechuate 4,5-dioxygenase, alpha chain (ligA, K04100)

History:
EC 1.13.11.8 created 1965 as EC 1.13.1.8, transferred 1972 to EC 1.13.11.8

References:
Trippett S et al. The bacterial oxidation of nicotinic acid. Biochem J 76:9 (1960)
